A KEGG ortholog group

[Pathways]
  Phagosome (map04145)

[Functional classification]
  KEGG Orthology (KO) > Brite Hierarchies > Protein families: signaling and cellular processes > Ion channels
  Ion channels > Voltage-gated cation channels > Proton channel, voltage-gated (Hv)

This ortholog is voltage-gated hydrogen channel 1.
KEGG ortholog K22644
Symbol: HVCN1, HV1

[Genes in model organisms]
  Homo sapiens (human): HVCN1
  Mus musculus (house mouse): Hvcn1
  Arabidopsis thaliana (thale cress): AT1G10800
  Rattus norvegicus (rat): Hvcn1
  Danio rerio (zebrafish): hvcn1

[Cross-references]
  GO: 0030171
  TC: 1.A.51.1

[References]
  Sasaki M et al. A voltage sensor-domain protein is a voltage-gated proton channel. Science 312:589-92 (2006) doi:10.1126/science.1122352
